Pathway: tricarboxylic acid cycle
Organism: Anaeromyxobacter dehalogenans (strain 2CP-C)

Class: Carbohydrate metabolism

Sub-pathway: succinate from succinyl-CoA (ligase route)
Step 1 of 1: Succinate--CoA ligase [ADP-forming] subunit beta, gene sucC (Adeh_1627), UniProt Q2IIC1, EC 6.2.1.5
  succinyl-CoA + ADP + phosphate => succinate + ATP + CoA [RHEA:17661]
  succinyl-CoA + GDP + phosphate => GTP + succinate + CoA [RHEA:22120]
  Cofactors: Mg(2+)
  Evidence for the pathway: by sequence model
